XMP biosynthesis via salvage pathway in Ectopseudomonas mendocina (strain ymp) (Pseudomonas mendocina)

Class: Purine metabolism

Sub-pathway: XMP from xanthine
Step 1 of 1: Xanthine phosphoribosyltransferase, gene xpt (Pmen_0251), UniProt A4XNV9, EC 2.4.2.22
  XMP + diphosphate = xanthine + 5-phospho-alpha-D-ribose 1-diphosphate [RHEA:10800]
  Location: Cytoplasm
  Evidence for the pathway: by sequence model
